Scheme of the model for the mammalian cell cycle
Temporal self-organization of the cyclin/Cdk network driving the mammalian cell cycle. Claude Gérard, et al. Proc Natl Acad Sci U S A. 2009 Dec 22;106(51):21643-21648. PMC2799800, F1

Scheme of the model for the mammalian cell cycle. The model incorporates the four main cyclin/Cdk complexes centered on cyclin D/Cdk4–6, cyclin E/Cdk2, cyclin A/Cdk2, and cyclin B/Cdk1. Also considered are the effect of the GF and the role of the pRB/E2F pathway, which controls cell-cycle progression. Cyclin D/Cdk4–6 and cyclin E/Cdk2 elicit progression in G1 and the G1/S transition by phosphorylating and inhibiting pRB. The active, unphosphorylated form of pRB inhibits the transcription factor E2F, which promotes cell-cycle progression by inducing the synthesis of cyclins D, E, and A. Additional regulatory interactions are described in section 1 of SI Appendix where more detailed schemes for the whole network and each of its four modules are shown in Figs. S1 and S2. The combined effect of regulatory interactions between the four modules allows the cell to progress in a repetitive, oscillatory manner along the successive phases of the cell cycle, as depicted to the right.

Possible Homo sapiens genes, matched automatically to the figure's text: CDH1, SKP2, CDC20
